Relations of Homo sapiens 4-Hydroxy-17beta-estradiol-2-S-glutathione in Recon X, through Pathway Commons
The pairs below are inferred automatically from reactions and complexes. Any citations are for those, not for the pair itself.

4-Hydroxy-17beta-estradiol-2-S-glutathione is produced from 17beta-Estradiol-3,4-quinone [PMID 9380738, 12119004]; glutathionate(1-) [PMID 9380738, 12119004].
4-Hydroxy-17beta-estradiol-2-S-glutathione is used to produce 17beta-Estradiol-3,4-quinone [PMID 9380738, 12119004]; glutathionate(1-) [PMID 9380738, 12119004].